A KEGG ortholog group

Functional classification:
- KEGG Orthology (KO) > Not Included in Pathway or Brite > Unclassified: signaling and cellular processes > Structural proteins

The ortholog described above: bacterial microcompartment assembly protein
KEGG ortholog K27268
Symbol: pduM

References:
- Sinha S et al. The PduM protein is a structural component of the microcompartments involved in coenzyme B(12)-dependent 1,2-propanediol degradation by Salmonella enterica. J Bacteriol 194:1912-8 (2012) doi:10.1128/JB.06529-11
- Bobik TA et al. The propanediol utilization (pdu) operon of Salmonella enterica serovar Typhimurium LT2 includes genes necessary for formation of polyhedral organelles involved in coenzyme B(12)-dependent 1, 2-propanediol degradation. J Bacteriol 181:5967-75 (1999) doi:10.1128/JB.181.19.5967-5975.1999
